# Selenium
KEGG compound C01529

Properties
- Formula: Se
- Exact mass: 79.9165
- Mol weight: 78.97

Reactions
- Selenium <=> Selenite (R03602)
- Selenium <=> Selenate (R03603)

Comment
- Selenium and selenium compounds

Cross-references
- CAS: 7782-49-2
- PubChem: 4691
- NIKKAJI: J3.758C
